Text mining of the figure suggests these Homo sapiens genes: TLR4, ATF2, GDNF, MAP3K7CL, MAP3K7, NR2C2, SF3B3, PRPF19

Caption: Construction of the KEGG-miRNA-targeting network. (A) Representative Toll and Imd signaling pathway regulatory networks in the F_50 μM group. (B) Representative spliceosome pathway regulatory network of the F_200 μM group. Triangles represent KEGG pathways, circles represent key miRNAs, and rectangles represent key targets. Red indicates obvious miRNAs. green indicates KEGG pathway. Blue indicates target gene
Paper: MiRNA Omics Reveal the Mechanisms of the Dual Effects of Selenium Supplementation on the Development of the Silkworm (Bombyx mori). Wen-Jie Ge, et al. Int J Mol Sci. 2025 Apr;26(7). PMC11989355, F7
Pathway figure: Construction of the KEGG-miRNA-targeting network
